Reaction: H+ + NADPH + O2 + 2-Mercaptoethanol + Phenylacetaldoxime <-> 2 H2O + NADP+ + S-Mercaptoyl-phenylacetaldoxime (SABIO-RK)
MetaNetX Reaction: MNXR172458

Arabidopsis thaliana: (methylsulfanyl)alkanaldoxime N-monooxygenase (EC 1.14.14.43), CYP83A1 (P48421). Source: The involvement of two p450 enzymes, CYP83B1 and CYP83A1, in auxin homeostasis and glucosinolate biosynthesis (PMID 11553739).
  - O2 + Phenylacetaldoxime + H+ + 2-Mercaptoethanol + NADPH => S-Mercaptoyl-phenylacetaldoxime + H2O + NADP+; recombinant; pH 7.6, 28 °C; kcat 0.12 s^-1, concentration(Phenylacetaldoxime) 0.001 M, concentration(unknown compound) 5e-07 M, concentration(NADPH) 0.0001 M, concentration(2-Mercaptoethanol) 0.01 M
Arabidopsis thaliana: aromatic aldoxime N-monooxygenase (EC 1.14.14.45), CYP83B1 (O65782). Source: The involvement of two p450 enzymes, CYP83B1 and CYP83A1, in auxin homeostasis and glucosinolate biosynthesis (PMID 11553739).
  - O2 + Phenylacetaldoxime + H+ + NADPH + 2-Mercaptoethanol => NADP+ + S-Mercaptoyl-phenylacetaldoxime + H2O; recombinant; pH 7.6, 28 °C; concentration(unknown compound) 5e-07 M, concentration(2-Mercaptoethanol) 0.01 M, kcat 0.25 s^-1, concentration(Phenylacetaldoxime) 0.001 M, concentration(NADPH) 0.0001 M